# The Golgi pH Regulator (GPHR) Family (TC 1.A.38)

Transporter Classification Database family. Class 1: Channels/Pores; subclass 1.A: α-Type Channels.

The organelles within secretory and endocytotic pathways in mammalian cells have acidified lumens, and regulation of their acidic pH is critical for the trafficking, processing and glycosylation of cargo proteins and lipids, as well as the morphological integrity of the organelles. Maeda et al. (2008) described a novel protein involved in Golgi acidification. Mutant cells defective in Golgi acidification exhibited delayed protein transport, impaired glycosylation and Golgi disorganization. Using expression cloning, a novel Golgi-resident multi-transmembrane protein, named Golgi pH regulator (GPHR), was identified. After reconstitution in planar lipid bilayers, GPHR exhibited voltage-dependent anion-channel activity that may function in counterion conductance. Thus, GPHR modulates Golgi functions through regulation of acidification. It is reported to be homologous to the G-protein coupled receptor 89B of humans (NP_057418). Its function is reviewed by Edwards and Kahl (2010). It has a central DUF3735 domain, a C-terminal ABA_GREP domain, and 9 putative TMSs.